Relations of Homo sapiens MAP3K21 in PhosphoSitePlus, through Pathway Commons

MAP3K21 controls phosphorylation of IL17RB [PMID 33658352].